NKD2: innate immunity interactions
Curated in InnateDB. Organism: Homo sapiens.

- NKD2 interacts with RCHY1 (physical association). coimmunoprecipitation, epithelial cell, embryonic kidney cell line, PMID 21988832; affinity chromatography technology, PMID 21988832